Relations of Homo sapiens OR8U1 in Comparative Toxicogenomics Database, through Pathway Commons

OR8U1 is affected by aflatoxin B1 [PMID 27153756]; benzo[a]pyrene [PMID 22316170, 27901495]; copper(II) sulfate [PMID 19549813].